Saccharin
Mammalia, Comparative Toxicogenomics Database, MeSH D012439

Interactions in context:
- Saccharin promotes the reaction [Clofibrate results in increased activity of PPARA protein] (PMID 18812576)
